Fasn (MGI:MGI:95485)
Organism: Mus musculus
Type: Gene Ontology causal activity model

Annotated activities:
- Fasn has fatty acid synthase activity [direct assay: PMID 22331133]
- Fasn acts causally upstream of or within fatty acid biosynthetic process [direct assay: PMID 22331133]
- Fasn acts causally upstream of or within cellular response to interleukin-4 [direct assay: PMID 9798653]
Other statements:
- Fasn (located in glycogen granule (part of glycogen accumulating cell; part of lung)) [direct assay: PMID 15169678]
- Fasn (located in mitochondrion) [high throughput direct assay: PMID 18614015]